Peptidoglycan biosynthesis in Neisseria meningitidis serogroup C / serotype 2a (strain ATCC 700532 / DSM 15464 / FAM18)

Class: Cell wall biogenesis

Member: D-alanine--D-alanine ligase, gene ddl (NMC1740), UniProt A1KVL1, EC 6.3.2.4
  2 D-alanine + ATP = D-alanyl-D-alanine + ADP + phosphate + H(+) [RHEA:11224]
  Cofactors: Mg(2+), Mn(2+)
  Location: Cytoplasm
  Evidence for the pathway: by sequence model
Member: Phospho-N-acetylmuramoyl-pentapeptide-transferase, gene mraY (NMC1747), UniProt A1KVL7, EC 2.7.8.13
  UDP-N-acetyl-alpha-D-muramoyl-L-alanyl-gamma-D-glutamyl-meso-2,6-diaminopimeloyl-D-alanyl-D-alanine + di-trans,octa-cis-undecaprenyl phosphate = di-trans,octa-cis-undecaprenyl diphospho-N-acetyl-alpha-D-muramoyl-L-alanyl-D-glutamyl-meso-2,6-diaminopimeloyl-D-alanyl-D-alanine + UMP [RHEA:28386]
  Cofactors: Mg(2+)
  Location: Cell inner membrane; Multi-pass membrane protein
  Evidence for the pathway: by sequence model
Member: Biosynthetic peptidoglycan transglycosylase, gene mtgA (NMC1811), UniProt A1KVS7, EC 2.4.99.28
  [GlcNAc-(1->4)-Mur2Ac(oyl-L-Ala-gamma-D-Glu-L-Lys-D-Ala-D-Ala)](n)-di-trans,octa-cis-undecaprenyl diphosphate + beta-D-GlcNAc-(1->4)-Mur2Ac(oyl-L-Ala-gamma-D-Glu-L-Lys-D-Ala-D-Ala)-di-trans,octa-cis-undecaprenyl diphosphate = [GlcNAc-(1->4)-Mur2Ac(oyl-L-Ala-gamma-D-Glu-L-Lys-D-Ala-D-Ala)](n+1)-di-trans,octa-cis-undecaprenyl diphosphate + di-trans,octa-cis-undecaprenyl diphosphate + H(+) [RHEA:23708]
  Location: Cell inner membrane; Single-pass membrane protein
  Evidence for the pathway: by sequence model
Member: UDP-N-acetylglucosamine 1-carboxyvinyltransferase, gene murA (NMC2149), UniProt A1KWN7, EC 2.5.1.7
  phosphoenolpyruvate + UDP-N-acetyl-alpha-D-glucosamine = UDP-N-acetyl-3-O-(1-carboxyvinyl)-alpha-D-glucosamine + phosphate [RHEA:18681]
  Location: Cytoplasm
  Function: Cell wall formation. Adds enolpyruvyl to UDP-N-acetylglucosamine.
  Evidence for the pathway: by sequence model
Member: UDP-N-acetylmuramate--L-alanine ligase, gene murC (NMC1741), UniProt A1KVL2, EC 6.3.2.8
  UDP-N-acetyl-alpha-D-muramate + L-alanine + ATP = UDP-N-acetyl-alpha-D-muramoyl-L-alanine + ADP + phosphate + H(+) [RHEA:23372]
  Location: Cytoplasm
  Evidence for the pathway: by sequence model
Member: UDP-N-acetylmuramoylalanine--D-glutamate ligase, gene murD (NMC1745), UniProt A1KVL5, EC 6.3.2.9
  UDP-N-acetyl-alpha-D-muramoyl-L-alanine + D-glutamate + ATP = UDP-N-acetyl-alpha-D-muramoyl-L-alanyl-D-glutamate + ADP + phosphate + H(+) [RHEA:16429]
  Location: Cytoplasm
  Function: Cell wall formation. Catalyzes the addition of glutamate to the nucleotide precursor UDP-N-acetylmuramoyl-L-alanine (UMA).
  Evidence for the pathway: by sequence model
Member: UDP-N-acetylglucosamine--N-acetylmuramyl-(pentapeptide) pyrophosphoryl-undecaprenol N-acetylglucosamine transferase, gene murG (NMC1742), UniProt A1KVL3, EC 2.4.1.227
  di-trans,octa-cis-undecaprenyl diphospho-N-acetyl-alpha-D-muramoyl-L-alanyl-D-glutamyl-meso-2,6-diaminopimeloyl-D-alanyl-D-alanine + UDP-N-acetyl-alpha-D-glucosamine = di-trans,octa-cis-undecaprenyl diphospho-[N-acetyl-alpha-D-glucosaminyl-(1->4)]-N-acetyl-alpha-D-muramoyl-L-alanyl-D-glutamyl-meso-2,6-diaminopimeloyl-D-alanyl-D-alanine + UDP + H(+) [RHEA:31227]
  Location: Cell inner membrane; Peripheral membrane protein; Cytoplasmic side
  Function: Cell wall formation. Catalyzes the transfer of a GlcNAc subunit on undecaprenyl-pyrophosphoryl-MurNAc-pentapeptide (lipid intermediate I) to form undecaprenyl-pyrophosphoryl-MurNAc-(pentapeptide)GlcNAc (lipid intermediate II).
  Evidence for the pathway: by sequence model
Member: Glutamate racemase, gene murI (NMC1692), UniProt A1KVG8, EC 5.1.1.3
  L-glutamate = D-glutamate [RHEA:12813]
  Function: Provides the (R)-glutamate required for cell wall biosynthesis.
  Evidence for the pathway: by sequence model
